Regulon: TPP regulon
Species: Lactobacillus fermentum IFO 3956
Database: RegPrecise 3
Biological process: Thiamine biosynthesis
Effector: Thiamine pyrophosphate
Regulator family: RF00059
Regulog: TPP - Lactobacillaceae
Regulator type: RNA regulatory element
Size: 8 genes in 3 operons
Method: comparative genomics reconstruction; positions are relative to the first gene's start codon

Regulated operons:
Operon ykoE-thiW
  Element: CAGAATCTGTCTGGG... at -300 (score 74.3)
  ykoE (LAF_1533): Substrate-specific component YkoE of thiamin-regulated ECF transporter for HydroxyMethylPyrimidine
  thiW (LAF_1532): Substrate-specific component ThiW of predicted thiazole ECF transporter
Operon ykoE-ykoD-ykoC
  Element: TATCTTGTCTGGGGT... at -168 (score 57.7)
  ykoE (LAF_1705): Substrate-specific component YkoE of thiamin-regulated ECF transporter for HydroxyMethylPyrimidine
  ykoD (LAF_1706): Duplicated ATPase component YkoD of energizing module of thiamin-regulated ECF transporter for HydroxyMethylPyrimidine
  ykoC (LAF_1707): Transmembrane component YkoC of energizing module of thiamin-regulated ECF transporter for HydroxyMethylPyrimidine
Operon thiM-thiD-thiE
  Element: TAATAGTTGCTAGGG... at -282 (score 62)
  thiM (LAF_0803): Hydroxyethylthiazole kinase (EC 2.7.1.50)
  thiD (LAF_0802): Phosphomethylpyrimidine kinase (EC 2.7.4.7)
  thiE (LAF_0801): Thiamin-phosphate pyrophosphorylase (EC 2.5.1.3)
